Reaction: H+ + PEG-NADH + N-Carbobenzoxy-6-amino-2-oxohexanoic acid <-> NAD+ + N-Carbobenzoxy-L-oxylysine (SABIO-RK)

Lactobacillus confusus: With NAD(+) or NADP(+) as acceptor (EC 1.1.1). Source: Transformation of N epsilon-CBZ-L-lysine to CBZ-L-oxylysine using L-amino acid oxidase from Providencia alcalifaciens and L-2-hydroxy-isocaproate dehydrogenase from Lactobacillus confusus (PMID 1368913).
  - N-Carbobenzoxy-6-amino-2-oxohexanoic acid + H+ + PEG-NADH => NAD+ + N-Carbobenzoxy-L-oxylysine; rate law Michaelis-Menten; pH 7.4, 25 °C; concentration(PEG-NADH) 0.0002 M, concentration(N-Carbobenzoxy-6-amino-2-oxohexanoic acid) 0 to 0.01 M, Km(N-Carbobenzoxy-6-amino-2-oxohexanoic acid) 0.0022 M, concentration(unknown compound) 0.001 mg/ml
  - PEG-NADH + N-Carbobenzoxy-6-amino-2-oxohexanoic acid + H+ => N-Carbobenzoxy-L-oxylysine + NAD+; rate law Michaelis-Menten; pH 7.4, 25 °C; concentration(N-Carbobenzoxy-6-amino-2-oxohexanoic acid) 0.004 M, concentration(PEG-NADH) 0 to 0.001 M, Km(PEG-NADH) 5e-05 M, concentration(unknown compound) 0.001 mg/ml